kaempferol-3-O-rutinoside
Rattus norvegicus, Comparative Toxicogenomics Database, MeSH C492687

Kaempferol-3-O-rutinoside affects the expression of protein:
- Icam1, Il1b, Mmp9, Mpo, Tnf (PMID 23437066)

Kaempferol-3-O-rutinoside results in decreased expression of protein:
- Il6, Tnf (PMID 39686653)
- Nos2 (PMID 23437066)

Kaempferol-3-O-rutinoside results in increased expression of mRNA:
- Pik3r1 (PMID 39686653)

Kaempferol-3-O-rutinoside affects the phosphorylation of protein:
- Stat3 (PMID 23437066)

Interactions in context:
- kaempferol-3-O-rutinoside inhibits the reaction [Lipopolysaccharides results in increased expression of MYD88 protein] (PMID 34041764)
- kaempferol-3-O-rutinoside affects the phosphorylation of and affects the localization of RELA protein (PMID 23437066)
- kaempferol-3-O-rutinoside inhibits the reaction [Lipopolysaccharides results in increased expression of TLR4 protein] (PMID 34041764)

Effects on cell and tissue processes:
- kaempferol-3-O-rutinoside affects astrocyte activation, in Cerebral Cortex (PMID 23437066)
- [kaempferol-3-O-rutinoside affects astrocyte activation] which affects the expression of GFAP protein, in Cerebral Cortex (PMID 23437066)
- kaempferol-3-O-rutinoside affects microglial cell activation, in Cerebral Cortex (PMID 23437066)
